Visual depiction of KEGG Plant–Pathogen Interaction Pathways
Differential Expression of Signaling Pathway Genes Associated With Aflatoxin Reduction Quantitative Trait Loci in Maize (Zea mays L.). Felicia Parish, et al. Front Microbiol. 2019;10:2683. PMC6901933, F1

Visual depiction of KEGG Plant–Pathogen Interaction Pathways. The visual depiction summarizes the major signaling pathways obtained from KEGG representing the plant cell interaction with fungal pathogen. Two major pathways were studied for gene expression analysis. The first pathway is the PAMP-triggered immunity pathway (Cf9, CDPK, RBO, and ROS). The second pathway involves CDPKs, CaM/CMLs, CNGCs, and WRKY transcription factors. In this study, maize genes were selected from CDPK, RBO, CaM/CML, CNGC, and WRKY gene families.
